Relations of Homo sapiens TMEM139-AS1 in Comparative Toxicogenomics Database, through Pathway Commons

TMEM139-AS1 is affected by gold molecular entity [PMID 34973136].